Organism: Mus musculus

Ligands in cell-cell communication lists:
- Kiss1 (Metastasis-suppressor KiSS-1): listed by Baccin 2020, Cain 2020, CellChatDB v2, ConnectomeDB2025, LIANA mouse consensus, NicheNet v1, OmniPath ligrecextra, Skelly 2018, Yuzwa 2016; KISS1 signalling; secreted signaling; KEGG: mmu04080; stimulation; secreted ligand; curators' verdict: not expressed; PMID 11385580, 11457843, 12879005, 15665093, 24900254, 12944565
- Agt (Angiotensinogen): listed by NicheNet v1; predicted
- Anxa1 (Annexin A1): listed by NicheNet v1; predicted
- App (Amyloid-beta precursor protein): listed by NicheNet v1; predicted
- Avp (Vasopressin-neurophysin 2-copeptin): listed by NicheNet v1; predicted
- Cck (Cholecystokinin): listed by NicheNet v1; predicted
- Edn1 (Endothelin-1): listed by NicheNet v1; predicted
- Edn2 (Endothelin-2): listed by NicheNet v1; predicted
- Edn3 (Endothelin-3): listed by NicheNet v1; predicted
- F2 (Prothrombin): listed by NicheNet v1; predicted
- Gast (Gastrin): listed by NicheNet v1; predicted
- Gcg (Pro-glucagon): listed by NicheNet v1; predicted
- Ghrl (Appetite-regulating hormone): listed by NicheNet v1; predicted
- Gnrh1 (Progonadoliberin-1): listed by NicheNet v1; predicted
- Grp (Gastrin-releasing peptide): listed by NicheNet v1; predicted
- Hcrt (Hypocretin neuropeptide precursor): listed by NicheNet v1; predicted
- Kng1 (Kininogen-1): listed by NicheNet v1; predicted
- Nmb (Neuromedin-B): listed by NicheNet v1; predicted
- Nms (Neuromedin-S): listed by NicheNet v1; predicted
- Nmu (Neuromedin-U): listed by NicheNet v1; predicted
- Npff (Pro-FMRFamide-related neuropeptide FF): listed by NicheNet v1; predicted
- Nps (Neuropeptide S): listed by NicheNet v1; predicted
- Nts (Neurotensin/neuromedin N): listed by NicheNet v1; predicted
- Oxt (Oxytocin-neurophysin 1): listed by NicheNet v1; predicted
- Pmch (Pro-MCH): listed by NicheNet v1; predicted
- Prok1 (Prokineticin-1): listed by NicheNet v1; predicted
- Prok2 (Prokineticin-2): listed by NicheNet v1; predicted
- Qrfp (Orexigenic neuropeptide QRFP): listed by NicheNet v1; predicted
- Saa1 (Serum amyloid A-1 protein): listed by NicheNet v1; predicted
- Tac1 (Protachykinin-1): listed by NicheNet v1; predicted
- Tac2: listed by NicheNet v1; predicted
- Trh (Pro-thyrotropin-releasing hormone): listed by NicheNet v1; predicted
- Uts2 (Urotensin-2): listed by NicheNet v1; predicted
- Uts2b (Urotensin-2B): listed by NicheNet v1; predicted
- Xcl1 (Lymphotactin): listed by NicheNet v1; predicted

Receptor: Kiss1r
Protein name: KiSS-1 receptor